KCNF1 protein (gene KCNF1, UniProt A4FV89, BMDBP02612)

Organism: Bos taurus
Type: enzyme
General function: Inorganic ion transport and metabolism

Associated metabolites:
Potassium